MNXR175385: NADH-cytochrome b5 reductase

Reaction: NADH (MNXM10) + 2 FERRICYTOCHROME-B5 (MNXM726595) = 2 FERROCYTOCHROME-B5 (MNXM726613) + NAD(+) (MNXM8)
Not balanced or not checked.
Compounds:
- NADH (MNXM10; chebi:57945), C21H27N7O14P2, charge -2, SMILES NC(=O)C1=CN([C@@H]2O[C@H](COP(=O)([O-])OP(=O)([O-])OC[C@H]3O[C@@H](N4C=NC5=C4N=CN=C5N)[C@H](O)[C@@H]3O)[C@@H](O)[C@H]2O)C=CC1
- FERRICYTOCHROME-B5 (MNXM726595; seedM:cpd27029), C34H30FeN4O4*, charge -1, SMILES [*][Fe-]123N4C5=CC6=C(C=C)C(C)=C(C=C7C(C)=C(CCC(=O)[O-])C(=[N+]71)[CH+]C1=C(CCC(=O)[O-])C(C)=C(C=C4C(C=C)=C5C)N12)N63
- FERROCYTOCHROME-B5 (MNXM726613; seedM:cpd27031), C34H30FeN4O4*, charge -2, SMILES [*][Fe-2]123N4C5=CC6=C(C=C)C(C)=C(C=C7C(C)=C(CCC(=O)[O-])C(=[N+]71)[CH+]C1=C(CCC(=O)[O-])C(C)=C(C=C4C(C=C)=C5C)N12)N63
- NAD(+) (MNXM8; chebi:57540), C21H26N7O14P2, charge -1, SMILES NC(=O)C1=CC=C[N+]([C@@H]2O[C@H](COP(=O)([O-])OP(=O)([O-])OC[C@H]3O[C@@H](N4C=NC5=C4N=CN=C5N)[C@H](O)[C@@H]3O)[C@@H](O)[C@H]2O)=C1
EC numbers: 1.6.2.2 (cytochrome-b5 reductase)

The same reaction in each source database:
- ModelSEED rxn19356 (NADH-cytochrome b5 reductase; CYTOCHROME-B5-REDUCTASE-RXN.c; NADH 5alpha-reductase; NADH-cytochrome-b5 reductase; NADH-ferricytochrome b5 oxidoreductase; NADH:ferricytochrome-b5 oxidoreductase; cytochrome b5 reductase; cytochrome-b5 reductase; dihydronicotinamide adenine dinucleotide-cytochrome b5 reductase; reduced nicotinamide adeninedinucleotide-cytochrome b5 reductase): NADH + 2 FERRICYTOCHROME-B5 = NAD + H+ + 2 FERROCYTOCHROME-B5
